Automatic matches of the figure's words to Homo sapiens gene names (unchecked): CAMP

Caption: Cannabinoid receptors biased signaling mechanisms for OA treatment. The selective CB1 receptor agonist CB-05 primarily activates the Gαi protein signaling pathway rather than the β-arrestin signaling pathway, resulting in analgesic effects without inducing drug toxicity or cannabis addiction. The selective CB2 receptor agonist JWH133 predominantly activates the Gαi protein-mediated cAMP signaling pathway, demonstrating analgesic, anti-inflammatory, and chondroprotective effects. In contrast, GW833972A biases towards the β-arrestin activation pathway to achieve analgesic effects; however, its development is hindered by tolerance. (The figure was created in BioRender. M, X. (2025) https://BioRender.com/9q7zspz)
Paper: Biased agonism of G protein-coupled receptors as a novel strategy for osteoarthritis therapy. Xiangbo Meng, et al. Bone Res. 2025;13(NA). PMC12069619, F2
Pathway figure: Cannabinoid receptors biased signaling mechanisms for OA treatment
